MNXR187290: C85-cis-mycolate O-mycolyltransferase

Reaction: 6-O-cis-methoxy-mycolyl-beta-D-mannopyranosyl-1-phosphoheptaprenol (MNXM10382) + RH (MNXM730255) = a C85-cis-methoxy-mycolate-[pks13] (MNXM10859) + D-mannopyranosyl-1-phosphoheptaprenol (MNXM3574)
Not balanced or not checked.
Compounds:
- 6-O-cis-methoxy-mycolyl-beta-D-mannopyranosyl-1-phosphoheptaprenol (MNXM10382; metacycM:CPD1G-105), C126H234O12P, charge -1, SMILES CCCCCCCCCCCCCCCCCCCCCCCCC(C(=O)OC[C@H]1O[C@H](OP(=O)([O-])OC/C=C(\C)CC/C=C(\C)CC/C=C(\C)CC/C=C(\C)CC/C=C(\C)CC/C=C(\C)CCC=C(C)C)[C@@H](O)[C@@H](O)[C@@H]1O)[C@H](O)CCCCCCCCCCCCCCCCCC1CC1CCCCCCCCCCCCCCCCC(OC)C(C)CCCCCCCCCCCCCCCCCC
- RH (MNXM730255; seedM:cpd11855), *, charge 0, SMILES [*]
- a C85-cis-methoxy-mycolate-[pks13] (MNXM10859; metacycM:C85-cis-methoxy-mycolate-pks13), C85H167O3*, charge 0, SMILES [*]C(=O)C(CCCCCCCCCCCCCCCCCCCCCCCCCC)[C@H](O)CCCCCCCCCCCCCCCC1CC1CCCCCCCCCCCCCCCCC(OC)C(C)CCCCCCCCCCCCCCCCCC
- D-mannopyranosyl-1-phosphoheptaprenol (MNXM3574; metacycM:CPD1G-69), C41H68O9P, charge -1, SMILES CC(C)=CCC/C(C)=C/CC/C(C)=C/CC/C(C)=C/CC/C(C)=C/CC/C(C)=C/CC/C(C)=C/COP(=O)([O-])O[C@H]1O[C@H](CO)[C@@H](O)[C@H](O)[C@@H]1O

The same reaction in each source database:
- ModelSEED rxn47147 (C85-cis-mycolate O-mycolyltransferase): C85-cis-methoxy-mycolate-pks13 + D-mannopyranosyl-1-phosphoheptaprenol = RH + 6-O-cis-methoxy-mycolyl-beta-D-mannopyranosyl-1-phosphoheptaprenol
